A glycan

Properties
Mass: 609.6
Composition: (Gal)1 (GlcNAc)1 (LFuc)1 (S)1

Classification
Blood groups and carbohydrate antigens [br08110.html] > Lewis blood group
Glycan epitopes [br08111.html]

This glycan is 3'-Sulfo-Lewis a antigen.
KEGG glycan G00938
Also called: Sulfated Lewis a trisaccharide; (Gal)1 (GlcNAc)1 (LFuc)1 (S)1

Cross-references
CCSD
:
31047
33907
40413
43523
45554
50622
GlyTouCan:
G36845IZ
JCGGDB:
JCGG-STR025211

References
Yuen CT et al. Sulfated blood group Lewis(a). A superior oligosaccharide ligand for human  E-selectin. J Biol Chem 269:1595-8 (1994) PMID:7507478
